CDP-diacylglycerol degradation in Citrobacter koseri (strain ATCC BAA-895 / CDC 4225-83 / SGSC4696)

Class: Phospholipid metabolism

Sub-pathway: phosphatidate from CDP-diacylglycerol
Step 1 of 1: CDP-diacylglycerol pyrophosphatase, gene cdh (CKO_03081), UniProt A8AL09, EC 3.6.1.26
  a CDP-1,2-diacyl-sn-glycerol + H2O = a 1,2-diacyl-sn-glycero-3-phosphate + CMP + 2 H(+) [RHEA:15221]
  Location: Cell inner membrane; Single-pass membrane protein
  Evidence for the pathway: by sequence model
